Caption: Pathway of MXene Technologies in Textiles (created with MS PowerPoint)
Paper: Advances in Wearable
Technology: MXene-Based Multifunctional
and Biomedical Smart Textiles. Nishat Sarmin Rupanty, et al. ACS Omega. 2025 Dec 29;11(1). PMC12809360, F13
Pathway figure: Advances in Wearable Technology: MXene-Based Multifunctional and Biomedical Smart Textiles
